cholest-5-en-3 beta,7 alpha-diol
Homo sapiens, Comparative Toxicogenomics Database, MeSH C011724

Cholest-5-en-3 beta,7 alpha-diol results in increased expression of mRNA:
- CCL2, CD36, ITGB1, MMP9, PTGES, TLR4 (PMID 24802026)
- CCL3, CCL4 (PMID 24370436)
- CXCL8 (PMID 16142584)

Cholest-5-en-3 beta,7 alpha-diol results in increased activity of protein:
- MAPK1, MAPK3 (PMID 11058697)
- CASP3 (PMID 12450566)

Cholest-5-en-3 beta,7 alpha-diol results in increased secretion of protein:
- CCL3, CCL4 (PMID 24370436)
- CXCL8 (PMID 16142584)

Cholest-5-en-3 beta,7 alpha-diol results in decreased activity of protein:
- LPL (PMID 8567968)

Cholest-5-en-3 beta,7 alpha-diol results in decreased expression of mRNA:
- LPL (PMID 8567968)

Cholest-5-en-3 beta,7 alpha-diol results in increased expression of protein:
- PTGS2 (PMID 24802026)

Interactions in context:
- alpha-Tocopherol inhibits the reaction [cholest-5-en-3 beta,7 alpha-diol results in increased activity of CASP3 protein] (PMID 12450566)
- beta-Tocopherol affects the reaction [cholest-5-en-3 beta,7 alpha-diol results in increased activity of CASP3 protein] (PMID 12450566)
- [24-hydroxycholesterol co-treated with 27-hydroxycholesterol co-treated with cholest-5-en-3 beta,7 alpha-diol] results in increased expression of CCL2 mRNA (PMID 24802026)
- Quercetin analog inhibits the reaction [[24-hydroxycholesterol co-treated with 27-hydroxycholesterol co-treated with cholest-5-en-3 beta,7 alpha-diol] results in increased expression of CCL2 mRNA] (PMID 24802026)
- Quercetin analog inhibits the reaction [cholest-5-en-3 beta,7 alpha-diol results in increased expression of CCL2 mRNA] (PMID 24802026)
- [24-hydroxycholesterol co-treated with 27-hydroxycholesterol co-treated with cholest-5-en-3 beta,7 alpha-diol] results in increased expression of CD36 mRNA (PMID 24802026)
- Quercetin analog inhibits the reaction [[24-hydroxycholesterol co-treated with 27-hydroxycholesterol co-treated with cholest-5-en-3 beta,7 alpha-diol] results in increased expression of CD36 mRNA] (PMID 24802026)
- Quercetin analog inhibits the reaction [cholest-5-en-3 beta,7 alpha-diol results in increased expression of CD36 mRNA] (PMID 24802026)
- Quercetin inhibits the reaction [[24-hydroxycholesterol co-treated with 27-hydroxycholesterol co-treated with cholest-5-en-3 beta,7 alpha-diol] results in increased expression of CD36 mRNA] (PMID 24802026)
- [24-hydroxycholesterol co-treated with 27-hydroxycholesterol co-treated with cholest-5-en-3 beta,7 alpha-diol] results in increased expression of CXCL8 mRNA (PMID 24802026)
- Quercetin analog inhibits the reaction [[24-hydroxycholesterol co-treated with 27-hydroxycholesterol co-treated with cholest-5-en-3 beta,7 alpha-diol] results in increased expression of CXCL8 mRNA] (PMID 24802026)
- Quercetin analog inhibits the reaction [cholest-5-en-3 beta,7 alpha-diol results in increased expression of CXCL8 mRNA] (PMID 24802026)
- Quercetin inhibits the reaction [cholest-5-en-3 beta,7 alpha-diol results in increased expression of CXCL8 mRNA] (PMID 24802026)
- CYP46A1 protein results in increased hydroxylation of cholest-5-en-3 beta,7 alpha-diol (PMID 14640697)
- [cholest-5-en-3 beta,7 alpha-diol co-treated with NAD] binds to HSD17B10 protein (PMID 25526675)
- [24-hydroxycholesterol co-treated with 27-hydroxycholesterol co-treated with cholest-5-en-3 beta,7 alpha-diol] results in increased expression of ITGB1 mRNA (PMID 24802026)
- Quercetin analog inhibits the reaction [[24-hydroxycholesterol co-treated with 27-hydroxycholesterol co-treated with cholest-5-en-3 beta,7 alpha-diol] results in increased expression of ITGB1 mRNA] (PMID 24802026)
- Quercetin analog inhibits the reaction [cholest-5-en-3 beta,7 alpha-diol results in increased expression of ITGB1 mRNA] (PMID 24802026)
- Quercetin inhibits the reaction [[24-hydroxycholesterol co-treated with 27-hydroxycholesterol co-treated with cholest-5-en-3 beta,7 alpha-diol] results in increased expression of ITGB1 mRNA] (PMID 24802026)
- Quercetin analog inhibits the reaction [cholest-5-en-3 beta,7 alpha-diol results in increased expression of MMP9 mRNA] (PMID 24802026)
- Quercetin analog inhibits the reaction [cholest-5-en-3 beta,7 alpha-diol results in increased expression of PTGES mRNA] (PMID 24802026)
- [24-hydroxycholesterol co-treated with 27-hydroxycholesterol co-treated with cholest-5-en-3 beta,7 alpha-diol] results in increased expression of PTGS2 protein (PMID 24802026)
- [24-hydroxycholesterol co-treated with 27-hydroxycholesterol co-treated with cholest-5-en-3 beta,7 alpha-diol] results in increased expression of TLR4 mRNA (PMID 24802026)
- Quercetin analog inhibits the reaction [[24-hydroxycholesterol co-treated with 27-hydroxycholesterol co-treated with cholest-5-en-3 beta,7 alpha-diol] results in increased expression of TLR4 mRNA] (PMID 24802026)
- Quercetin inhibits the reaction [[24-hydroxycholesterol co-treated with 27-hydroxycholesterol co-treated with cholest-5-en-3 beta,7 alpha-diol] results in increased expression of TLR4 mRNA] (PMID 24802026)

Effects on cell and tissue processes:
- cholest-5-en-3 beta,7 alpha-diol results in increased apoptotic DNA fragmentation, in Umbilical Veins, Endothelium, Cells, Cultured (PMID 12450566)
- alpha-Tocopherol inhibits the reaction [cholest-5-en-3 beta,7 alpha-diol results in increased apoptotic process], in Umbilical Veins, Endothelium, Cells, Cultured (PMID 12450566)
- cholest-5-en-3 beta,7 alpha-diol results in increased apoptotic process, in Umbilical Veins, Endothelium, Cells, Cultured (PMID 12450566)
- ebselen inhibits the reaction [cholest-5-en-3 beta,7 alpha-diol results in increased apoptotic process], in Umbilical Veins, Endothelium, Cells, Cultured (PMID 12450566)
- tetrakis(N-methyl-4-pyridiniumyl)porphine manganese(III) complex inhibits the reaction [cholest-5-en-3 beta,7 alpha-diol results in increased apoptotic process], in Umbilical Veins, Endothelium, Cells, Cultured (PMID 12450566)
- cholest-5-en-3 beta,7 alpha-diol affects positive regulation of chemokine production, in Monocytes, Cell Line (PMID 24370436)
- cholest-5-en-3 beta,7 alpha-diol affects protein kinase B signaling, in Monocytes, Cell Line (PMID 24370436)
- cholest-5-en-3 beta,7 alpha-diol affects T-helper 1 cell chemotaxis, in Jurkat Cells (PMID 24370436)
